Relations of Homo sapiens LMOD3 in Comparative Toxicogenomics Database, through Pathway Commons
Pathway Commons computed the links between genes from records about chemicals. Many just mean that two genes share a chemical or a treatment in the cited papers.

LMOD3 is affected by CGP 52608 [PMID 28238834]; benzo[a]pyrene [PMID 27901495]; cisplatin [PMID 27392435]; doxorubicin [PMID 29803840, 30031762]; isobutanol [PMID 29432896]; sunitinib [PMID 31533062]; temozolomide [PMID 31758290]; valproic acid [PMID 29154799].
LMOD3 is in a complex with RORA.